Reaction: a medium-chain 2-methyl fatty acyl-CoA + propanoyl-CoA = a medium-chain 2-methyl-3-oxoacyl-CoA + CoA
Not balanced or not checked.
Compounds:
- a medium-chain 2-methyl fatty acyl-CoA (MNXM1134497; metacycM:Medium-Chain-2-Me-Fatty-Acyl-CoA), C28H43N7O17P3S*, charge -4, SMILES [*]CCCCC(C)C(=O)SCCNC(=O)CCNC(=O)[C@H](O)C(C)(C)COP(=O)([O-])OP(=O)([O-])OC[C@H]1O[C@@H](N2C=NC3=C2N=CN=C3N)[C@H](O)[C@@H]1OP(=O)([O-])[O-]
- propanoyl-CoA (MNXM1364266; chebi:57392), C24H36N7O17P3S, charge -4, SMILES CCC(=O)SCCNC(=O)CCNC(=O)[C@H](O)C(C)(C)COP(=O)([O-])OP(=O)([O-])OC[C@H]1O[C@@H](N2C=NC3=C2N=CN=C3N)[C@H](O)[C@@H]1OP(=O)([O-])[O-]
- a medium-chain 2-methyl-3-oxoacyl-CoA (MNXM1134499; metacycM:Medium-Chain-2-Methyl-3-oxoacyl-CoAs), C28H41N7O18P3S*, charge -4, SMILES [*]CCCC(=O)C(C)C(=O)SCCNC(=O)CCNC(=O)[C@H](O)C(C)(C)COP(=O)([O-])OP(=O)([O-])OC[C@H]1O[C@@H](N2C=NC3=C2N=CN=C3N)[C@H](O)[C@@H]1OP(=O)([O-])[O-]
- CoA (MNXM727276; chebi:57287), C21H32N7O16P3S, charge -4, SMILES CC(C)(COP(=O)([O-])OP(=O)([O-])OC[C@H]1O[C@@H](N2C=NC3=C2N=CN=C3N)[C@H](O)[C@@H]1OP(=O)([O-])[O-])[C@@H](O)C(=O)NCCC(=O)NCCS

The same reaction in each source database:
- MetaCyc: a medium-chain 2-methyl fatty acyl-CoA + propanoyl-CoA <= a medium-chain 2-methyl-3-oxoacyl-CoA + coenzyme A

Names: acetyl-CoA C-acyltransferase
EC numbers: 2.3.1.16 (acetyl-CoA C-acyltransferase)
Source identifiers: MetaCyc RXN-21786
MetaNetX MNXR193414
